ZNF507: pathway-derived functional interactions
Reactome functional interaction network. Organism: Homo sapiens.

- ZNF507 is acted on by [expression control] ATF3, USF1, USF2.